Signaling pathways involved in the pathogenesis of respiratory damage
Mangiferin Against Respiratory Diseases: Pharmacological Targets and Prospects. Kazi Ahsan Ahmed, et al. Pharmacol Res Perspect. 2025 Aug;13(4). PMC12335824, F3

Signaling pathways involved in the pathogenesis of respiratory damage. Under stress conditions (e.g., BLM, B(a)P, environmental pollutants), the respiratory cell can be damaged by immune‐mediated signaling pathways. NOX favors the conversion of NADPH to NADP+ by forming superoxide free radicals which in turn produce H2O2. Upregulated ROS causes MDA production that induces respiratory cell damage. Association of PRRs with PAMPs results in MYD88 and further NF‐κB stimulation, leading to the expression of the NLRP3 inflammasome complex. The NLRP3 inflammasome then induces caspase‐1 to convert pro‐IL‐1β, pro‐IL‐18, and GSDMD for producing IL‐1β, IL‐18, and GSDMD‐NT in a respective manner. As a result, pyroptosis occurs. Following cleavage of latent TGF‐β1, active TGF‐β1 binds with TGFβR‐II and activates TGFβR‐I, leading to the expression of phosphorylated Smad2 and Smad3. Following the attachment with Smad4 and in the presence of coactivators, gene expression occurs that incites respiratory fibrosis. Through the use of α‐SMA, TGF‐β1 creates myofibroblasts that cause elevated ECM and ultimately fibrosis. Active TGF‐β1 influences ROS generation, and redox imbalance in turn affects TGF‐β1 production. Redox imbalance further impels fibrosis. Nrf2 dissociates from Keap1 via ROS and helps in gene expression that generates antioxidants for suppressing cell damage. Nrf2 can inhibit cell damage by suppressing NF‐κB (induced by ROS) signaling that causes altered pro‐inflammatory cytokine levels and inflammasome complex inhibition

Candidate Homo sapiens genes, from OCR of the figure and alias matching: BLM, MYD88, LAP, LPO, KEAP1, NLRP3, GSDMD, SMAD3, SMAD2, MAF, SMAD4
